HOXD4: pathway-derived functional interactions
Reactome functional interaction network. Organism: Homo sapiens.

HOXD4 is acted on by [expression control] RARA.